Text mining of the figure suggests these Homo sapiens genes: PHGDH, HK2, GPI, ALDOA, GAPDH, PGK1, PGAM1, ENO1, FBP1, NDUFA13, G6PD, PC, HMGB1, RPIA, TKT, IDH2
Text mining of the figure suggests these Mus musculus genes: Hif1a, Phgdh, Hk2, Aldoa, Gapdh, Pgk1, Pgam1, Eno1, Fbp1, pc, Hmgb1, Rpia, Tkt, Idh2

Caption: Deregulated alterations of glucose metabolism in HCC. Deregulation of glucose metabolism during the initiation and progression of HCC has been early and well emphasized, including glucose transporters, enzymes and substrates in glycolysis, pentose phosphate pathway, gluconeogenesis and TCA cycle. Newly discovered functions of metabolic intermediates have also been referred, as histone lactylation by lactate. G6PC, glucose-6-phosphatase alpha; GPI, glucose-6-phosphate isomerase; HMGB1, high mobility group box 1; ALDOA, fructose-bisphosphate aldolase A; ENO1, enolase 1; PC, pyruvate carboxylase; PDHA1: pyruvate dehydrogenase A1; PHGDH, phosphoglycerate dehydrogenase; 6PGD, 6-phosphogluconate dehydrogenase; RPIA, ribose 5-phosphate isomerase A.
Paper: Metabolic dysregulation and emerging therapeutical targets for hepatocellular carcinoma. Danyu Du, et al. Acta Pharm Sin B. 2022 Feb;12(2):558-580. PMC8897153, F1
Pathway figure: Metabolic dysregulation and emerging therapeutical targets for hepatocellular carcinoma
